Quinolinium Compounds
Rattus norvegicus, Comparative Toxicogenomics Database, MeSH D011806

Quinolinium Compounds results in increased expression of mRNA:
- Cyp1a1, Cyp1a2, Cyp1b1 (PMID 23000282)

Interactions in context:
- Quinolinium Compounds binds to and results in increased activity of AHR protein (PMID 23000282)
